Pathway figure: Peptides-based therapeutics: Emerging potential therapeutic agents for COVID-19
Paper: Peptides-based therapeutics: Emerging potential therapeutic agents for COVID-19. Jagat Narayan Shah, et al. Therapie. 2021 Oct 8 ;77(3):319-328. PMC8498005, F2

Caption: Mechanistic pathway of peptide-based drug that interacts with Spike protein and SARS-CoV-2 Mpro protein. SARS-CoV2: severe acute respiratory syndrome coronavirus 2.
